ADCY3 (adenylate cyclase 3)
Signalling relations curated in SPIKE. Organism: Homo sapiens.

- Member of: ADCY (family); Adenylate cyclase [plasma membrane] (family)
- Upstream: MYC activates (+) ADCY3 by transcription regulation. MYC putative target genes [Zeller 2006, PMID 17093053]